Target: CTSS
Organism: Homo sapiens
Identifier: P25774
Protein name: Cathepsin S

Regulation collected from pathway and interaction resources:
- HLA-DMA (HLA class II histocompatibility antigen, DM alpha chain) acts on CTSS [Macrophage; PMID 14966190]
- HLA-DMB (HLA class II histocompatibility antigen, DM beta chain) acts on CTSS [Macrophage; PMID 14966190]
- HLA-DOA (HLA class II histocompatibility antigen, DO alpha chain) acts on CTSS [Macrophage; PMID 14966190]
- HLA-DOB (HLA class II histocompatibility antigen, DO beta chain) acts on CTSS [Macrophage; PMID 14966190]
- HLA-DPA1 (HLA class II histocompatibility antigen, DP alpha 1 chain) acts on CTSS [Macrophage; PMID 14966190]
- HLA-DPB1 (HLA class II histocompatibility antigen, DP beta 1 chain) acts on CTSS [Macrophage; PMID 14966190]
- HLA-DQA1 (HLA class II histocompatibility antigen, DQ alpha 1 chain) acts on CTSS [Macrophage; PMID 14966190]
- HLA-DQA2 (HLA class II histocompatibility antigen, DQ alpha 2 chain) acts on CTSS [Macrophage; PMID 14966190]
- HLA-DQB1 (HLA class II histocompatibility antigen, DQ beta 1 chain) acts on CTSS [Macrophage; PMID 14966190]
- HLA-DQB2 (HLA class II histocompatibility antigen, DQ beta 2 chain) acts on CTSS [Macrophage; PMID 14966190]
- HLA-DRA (HLA class II histocompatibility antigen, DR alpha chain) acts on CTSS [Macrophage; PMID 14966190]
- HLA-DRB1 (HLA class II histocompatibility antigen, DRB1 beta chain) acts on CTSS [Macrophage; PMID 14966190]
- HLA-DRB3 (HLA class II histocompatibility antigen, DR beta 3 chain) acts on CTSS [Macrophage; PMID 14966190]
- HLA-DRB4 (HLA class II histocompatibility antigen, DR beta 4 chain) acts on CTSS [Macrophage; PMID 14966190]
- HLA-DRB5 (HLA class II histocompatibility antigen, DR beta 5 chain) acts on CTSS [Macrophage; PMID 14966190]
- SPI1 (Transcription factor PU.1) acts on CTSS [SPIKE; PMID 16365419]
- Signalling regulators without a cited paper, each activates CTSS: IFNG, TNF [Wang]
- AR (Androgen receptor) regulates transcription of CTSS [HTRIdb; PMID 20610535]
- IRF1 (Interferon regulatory factor 1) induces transcription of CTSS [ExTRI, NTNU.Curated; PMID 11970993]
- IRF2 (Interferon regulatory factor 2) induces transcription of CTSS [ExTRI, NTNU.Curated; PMID 11970993]
- SPI1 (Transcription factor PU.1) induces transcription of CTSS [ARACNe-GTEx, DoRothEA-A, ENCODE-proximal, ExTRI, HOCOMOCO, JASPAR, PAZAR, TFactS, TRRUST, DoRothEA confidence A; PMID 16365419]
- hsa-miR-4498 targets the mRNA of CTSS [miRTarBase; PMID 33013913]
- Binding partners, no direction known: CST3 [HPRD, SPIKE; PMID 11115496, 7890620, 16713569]; SERPINB3 [HPRD, SPIKE; PMID 9548757, 16189514]; SERPINB4 [HPRD, SPIKE; PMID 10852705, 16189514]

Intercellular roles and location: ecm regulator, extracellular, intracellular, receptor, secreted, secreted enzyme, secreted peptidase